MNXR101515: UDPgalactose 1,2-diacylglycerol 3-beta-D-galactosyltransferase (n-C16 1)

Reaction: UDP + 1,2-Diacyl-3-beta-D-galactosyl-sn-glycerol (n-C16 1) = UDP-alpha-D-galactose + 1,2-Diacyl-sn-glycerol (dihexadec-9-enoyl, n-C16:1)
Not balanced or not checked.
Compounds:
- UDP (MNXM1102128; chebi:58223), C9H11N2O12P2, charge -3, SMILES O=C1C=CN([C@@H]2O[C@H](COP(=O)([O-])OP(=O)([O-])[O-])[C@@H](O)[C@H]2O)C(=O)N1
- 1,2-Diacyl-3-beta-D-galactosyl-sn-glycerol (n-C16 1) (MNXM146469; biggM:mgdg161)
- UDP-alpha-D-galactose (MNXM1104754; chebi:66914), C15H22N2O17P2, charge -2, SMILES O=C1C=CN([C@@H]2O[C@H](COP(=O)([O-])OP(=O)([O-])O[C@H]3O[C@H](CO)[C@H](O)[C@H](O)[C@H]3O)[C@@H](O)[C@H]2O)C(=O)N1
- 1,2-Diacyl-sn-glycerol (dihexadec-9-enoyl, n-C16:1) (MNXM3774; biggM:12dgr161), C35H64O5, charge 0, SMILES CCCCCCC=CCCCCCCCC(=O)OCC(CO)OC(=O)CCCCCCCC=CCCCCCC

The same reaction in each source database:
- BiGG MGDG161 (UDPgalactose 1,2-diacylglycerol 3-beta-D-galactosyltransferase (n-C16 1)): H+ + UDP C9H11N2O12P2 + 1,2-Diacyl-3-beta-D-galactosyl-sn-glycerol (n-C16 1) = 1,2-Diacyl-sn-glycerol (dihexadec-9-enoyl, n-C16:1) + UDPgalactose
- BiGG MGDGS_HDE_HDE_h (Monogalactosyldiacylglycerol synthase(16:1(9Z)/16:1(9Z))): H+ + UDP C9H11N2O12P2 + 1,2-Diacyl-3-beta-D-galactosyl-sn-glycerol (n-C16 1) = UDPgalactose + 1,2-Diacyl-sn-glycerol (dihexadec-9-enoyl, n-C16:1)
